Relations of Homo sapiens KRTAP8-1 in Comparative Toxicogenomics Database, through Pathway Commons
Gene-to-gene relations here were derived automatically, often by joining two papers through a shared chemical. They need not mean that one gene acts on the other.

KRTAP8-1 has its state changed by CXCL8 [PMID 25435355, 28238931]; HSPA1A [PMID 25435355, 31730894].
KRTAP8-1 is affected by CGP 52608 [PMID 28238834]; avobenzone [PMID 31016361]; benzo[a]pyrene [PMID 25435355, 27901495]; paracetamol [PMID 26690555].
KRTAP8-1 is in a complex with RORA.